Text mining of the figure suggests these Homo sapiens genes: MNT, FES, MT-CYB, F3, PC, FDX1, AMT

Caption: Predicted localization of proteins and biosynthetic pathways in Synechocystis. Enzymatic steps within a pathway, which are localized to different regions of the cell, are separated into appropriate colors/styles. Green, TM; Brown, PM; Solid line, Soluble; Broken line, unclassified; TCA cycle, tricarboxylic cycle; PPP, pentose phosphate pathway; Flv 1/3, Flavodiiron protein 1/3. Refer to Supplemental Table S3 for protein abbreviations.
Paper: Proteome Mapping of a Cyanobacterium Reveals Distinct Compartment Organization and Cell-Dispersed Metabolism. Laura L. Baers, et al. Plant Physiol. 2019 Dec;181(4):1721-1738. PMC6878006, F6
Pathway figure: Predicted localization of proteins and biosynthetic pathways in Synechocystis
